UPR drives pro-inflammatory responses to ER stress
Effectors Targeting the Unfolded Protein Response during Intracellular Bacterial Infection. Manal H. Alshareef, et al. Microorganisms. 2021 Apr;9(4):705. PMC8065698, F2

The UPR drives pro-inflammatory responses to ER stress. (a) TLR signaling activates Ire1 and XBP1 mRNA splicing via a MyD88-dependent pathway. Translocation of XBP1s into the nucleus enhances the transcription of pro-inflammatory cytokines including IL-6 and TNFα. TLR signaling via TRIF activates eIF2B GEF activity to counteract the activity of phosphorylated eIF2α. This allows protein synthesis, and therefore cytokine production, to proceed despite Perk activation and delays pro-apoptotic signaling via CHOP. (b) Ire1 interacts with TRAF2 to activate IKK and JNK signaling cascades. IKK and JNK activate the pro-inflammatory transcription factors NF-κB and AP-1, respectively, to drive the production of pro-inflammatory cytokines during ER stress. Perk signaling and eIF2α phosphorylation inhibits biosynthesis of inhibitor of κB (IκB) which increases NF-κB transcriptional activity and pro-inflammatory cytokine production.

Automatic matches of the figure's words to Homo sapiens gene names (unchecked): TLR2, TLR4, MYD88, TRAF2, NOD1, EIF2A, NOD2, RIPK2, XBP1, TNF
